# Slc16a7
Organism: Mus musculus
Protein name: Monocarboxylate transporter 2

Ligands in cell-cell communication lists:
Bsg (Basigin): listed by CellTalkDB, LIANA mouse consensus; PMID 26208397
3-Hydroxybutyric acid: listed by MEBOCOST; metabolite transporter; PMID 22131303
Acetoacetic acid: listed by MEBOCOST; metabolite transporter; PMID 22131303